Dexamethasone isonicotinate
KEGG drug D07797
Also called: Dexamethasone 21-isonicotinate; Voren [veterinary] (TN)

Properties
* Formula: C28H32FNO6
* Exact mass: 497.2214
* Mol weight: 497.55

Efficacy
* Anti-inflammatory, Glucocorticoid receptor agonist

Targets
* NR3C1 (GR)

Pathways of the targets
* Neuroactive ligand-receptor interaction (hsa04080)

Metabolism
* Enzyme: CYP3A4

Interactions
* CYP induction: CYP3A4

Class
* Anti-inflammatory
* DG01955  Corticosteroid
* DG02068  Glucocorticoid
* Metabolizing enzyme substrate
* DG01633  CYP3A/CYP3A4 substrate
* DG02913  CYP3A4 substrate
* Metabolizing enzyme inducer
* DG02853  CYP3A/CYP3A4 inducer
* DG01635  CYP3A4 inducer

Classification
* Anatomical Therapeutic Chemical (ATC) classification > A ALIMENTARY TRACT AND METABOLISM > A01 STOMATOLOGICAL PREPARATIONS > A01A STOMATOLOGICAL PREPARATIONS > A01AC Corticosteroids for local oral treatment > A01AC02 Dexamethasone
* Anatomical Therapeutic Chemical (ATC) classification > C CARDIOVASCULAR SYSTEM > C05 VASOPROTECTIVES > C05A AGENTS FOR TREATMENT OF HEMORRHOIDS AND ANAL FISSURES FOR TOPICAL USE > C05AA Corticosteroids > C05AA09 Dexamethasone
* Anatomical Therapeutic Chemical (ATC) classification > D DERMATOLOGICALS > D07 CORTICOSTEROIDS, DERMATOLOGICAL PREPARATIONS > D07A CORTICOSTEROIDS, PLAIN > D07AB Corticosteroids, moderately potent (group II) > D07AB19 Dexamethasone
* Anatomical Therapeutic Chemical (ATC) classification > D DERMATOLOGICALS > D07 CORTICOSTEROIDS, DERMATOLOGICAL PREPARATIONS > D07X CORTICOSTEROIDS, OTHER COMBINATIONS > D07XB Corticosteroids, moderately potent, other combinations > D07XB05 Dexamethasone
* Anatomical Therapeutic Chemical (ATC) classification > D DERMATOLOGICALS > D10 ANTI-ACNE PREPARATIONS > D10A ANTI-ACNE PREPARATIONS FOR TOPICAL USE > D10AA Corticosteroids, combinations for treatment of acne > D10AA03 Dexamethasone
* Anatomical Therapeutic Chemical (ATC) classification > H SYSTEMIC HORMONAL PREPARATIONS, EXCL. SEX HORMONES AND INSULINS > H02 CORTICOSTEROIDS FOR SYSTEMIC USE > H02A CORTICOSTEROIDS FOR SYSTEMIC USE, PLAIN > H02AB Glucocorticoids > H02AB02 Dexamethasone
* Anatomical Therapeutic Chemical (ATC) classification > R RESPIRATORY SYSTEM > R01 NASAL PREPARATIONS > R01A DECONGESTANTS AND OTHER NASAL PREPARATIONS FOR TOPICAL USE > R01AD Corticosteroids > R01AD03 Dexamethasone
* Anatomical Therapeutic Chemical (ATC) classification > S SENSORY ORGANS > S01 OPHTHALMOLOGICALS > S01B ANTIINFLAMMATORY AGENTS > S01BA Corticosteroids, plain > S01BA01 Dexamethasone
* Anatomical Therapeutic Chemical (ATC) classification > S SENSORY ORGANS > S01 OPHTHALMOLOGICALS > S01C ANTIINFLAMMATORY AGENTS AND ANTIINFECTIVES IN COMBINATION > S01CB Corticosteroids/antiinfectives/mydriatics in combination > S01CB01 Dexamethasone
* Anatomical Therapeutic Chemical (ATC) classification > S SENSORY ORGANS > S02 OTOLOGICALS > S02B CORTICOSTEROIDS > S02BA Corticosteroids > S02BA06 Dexamethasone
* Anatomical Therapeutic Chemical (ATC) classification > S SENSORY ORGANS > S03 OPHTHALMOLOGICAL AND OTOLOGICAL PREPARATIONS > S03B CORTICOSTEROIDS > S03BA Corticosteroids > S03BA01 Dexamethasone
* Drug groups > Anti-inflammatory > DG01955  Corticosteroid > DG02068  Glucocorticoid > DG00011  Dexamethasone
* Drug groups > Metabolizing enzyme substrate > DG01633  CYP3A/CYP3A4 substrate > DG02913  CYP3A4 substrate > DG00011  Dexamethasone
* Drug groups > Metabolizing enzyme inducer > DG02853  CYP3A/CYP3A4 inducer > DG01635  CYP3A4 inducer > DG00011  Dexamethasone
* Target-based classification of drugs > Nuclear receptors > Estrogen like receptors > 3-Ketosteroid receptor > NR3C1 (GR)
* Drug metabolizing enzymes and transporters [br08309.html] > Drug metabolizing enzymes

Comment
* ATC code: A01AC02 C05AA09 D07AB19 D07XB05 D10AA03 H02AB02 R01AD03 S01BA01 S01CB01 S02BA06 S03BA01
* Chemical structure group: DG00011
* Product (DG00011): D00292<JP/US> D00975<JP/US> D01510<JP> D01615<JP> D01632<JP> D01948<JP> D07073<JP>

Cross-references
* CAS: 2265-64-7
* PubChem: 96024494
* ChEBI: 177639
* LigandBox: D07797
* NIKKAJI: J15.020G
